SRC: innate immunity interactions
Curated in InnateDB. Organism: Homo sapiens.

- AR physically interacts with SRC (physical interaction). anti tag coimmunoprecipitation, kidney cell line, PMID 12933816; two hybrid, PMID 15027889; two hybrid, PMID 15062576; fluorescence polarization spectroscopy, PMID 24728074
- Adrb3 interacts with SRC (physical association). affinity chromatography technology, PMID 11013230; coimmunoprecipitation, PMID 11013230; anti tag coimmunoprecipitation, fibroblast, kidney, PMID 11013230
- CDH5 interacts with SRC (physical association). coimmunoprecipitation, endothelial cell, umbilical vein endothelial cell line, PMID 22648953
- CTTN physically interacts with SRC (physical interaction). coimmunoprecipitation, platelet, blood, PMID 11389697
- Complex of 3 interactors (physical association). anti bait coimmunoprecipitation, astrocyte, brain, PMID 20379791
- Complex of 3 interactors (physical association). anti bait coimmunoprecipitation, astrocyte, brain, PMID 20379791; affinity chromatography technology, PMID 21911421; affinity chromatography technology, PMID 20379791
- Complex of 3 interactors (physical association). anti tag coimmunoprecipitation, T cell, T-lymphoblastic leukemia cell line, PMID 15707590
- Complex of 3 interactors (physical association). anti tag coimmunoprecipitation, kidney cell line, PMID 18616680
- Complex of 3 interactors (physical association). coimmunoprecipitation, epithelial cell, breast adenocarcinoma cell line, PMID 11689445
- Complex of 3 interactors (physical association). coimmunoprecipitation, epithelial cell, cervical cancer cell line, PMID 14963038
- Complex of 4 interactors (physical association). coimmunoprecipitation, epithelial cell, epidermis, PMID 14963038
- NFKBIA physically interacts with SRC (physical interaction; SRC as enzyme, NFKBIA as enzyme target). protein kinase assay, epithelial cell, kidney cell line, PMID 12429743
- PTK2B physically interacts with SRC (physical interaction). coimmunoprecipitation, epithelial cell, cervical cancer cell line, PMID 14963038; pull down, PMID 10521452; pull down, PMID 8849729
- PTPN6 physically interacts with SRC (physical interaction). coimmunoprecipitation, lymphocyte, peripheral blood, PMID 9261115
- Phosphorylation of Ptpn6 by SRC (phosphorylation; SRC as enzyme, Ptpn6 as enzyme target). protein kinase assay, PMID 9261115
- Phosphorylation of Ctnnb1 by SRC (phosphorylation; SRC as enzyme, Ctnnb1 as enzyme target). protein kinase assay, PMID 11279024; pull down, PMID 12640114
- Phosphorylation of AKT1 by SRC (phosphorylation reaction; SRC as enzyme, AKT1 as enzyme target). in-gel kinase assay, PMID 18283331
- Phosphorylation of TRIP6 by SRC (phosphorylation; SRC as enzyme, TRIP6 as enzyme target). protein kinase assay, PMID 17591779; protein kinase assay, PMID 15988003
- Phosphorylation of SRC by Ptpn6 (dephosphorylation; Ptpn6 as enzyme, SRC as enzyme target). dephosphorylation reaction, PMID 9261115
- Phosphorylation of PDK1 by SRC (phosphorylation reaction; SRC as enzyme, PDK1 as enzyme target). protein kinase assay, PMID 18616680
- Phosphorylation of VIL1 by SRC (phosphorylation; SRC as enzyme, VIL1 as enzyme target). in-gel kinase assay, PMID 17537734
- Phosphorylation of RUNX3 by SRC (phosphorylation reaction; SRC as enzyme, RUNX3 as enzyme target). protein kinase assay, PMID 20100835
- RORA interacts with SRC (physical association). two hybrid, PMID 15604093
- SH3KBP1 interacts with SRC (physical association). anti tag coimmunoprecipitation, T cell, T-lymphoblastic leukemia cell line, PMID 15707590; coimmunoprecipitation, T cell, T-lymphoblastic leukemia cell line, PMID 15707590; affinity chromatography technology, PMID 22833562; affinity chromatography technology, PMID 15707590
- SRC interacts with ADAM15 (physical association). filter binding, PMID 16374509; phage display, PMID 16374509; pull down, PMID 11741929; pull down, epithelial cell, breast adenocarcinoma cell line, PMID 18296648; affinity chromatography technology, PMID 18296648
- SRC interacts with ADRB2 (physical association). anti bait coimmunoprecipitation, PMID 17170700; affinity chromatography technology, PMID 11013230; anti tag coimmunoprecipitation, fibroblast, kidney, PMID 11013230
- SRC interacts with BMPR2 (physical association). two hybrid, PMID 17576816; anti tag coimmunoprecipitation, kidney cell line, PMID 16002577
- SRC interacts with FGFR2 (physical association). anti tag coimmunoprecipitation, epithelial cell, embryonic kidney cell line, PMID 18840094
- SRC interacts with RUNX3 (physical association). pull down, PMID 20100835; anti tag coimmunoprecipitation, epithelial cell, embryonic kidney cell line, PMID 20100835
- SRC interacts with SHC1 (physical association). pull down, epithelial cell, embryonic kidney cell line, PMID 18840094
- SRC physically interacts with PTPN1 (physical interaction). affinity chromatography technology, platelet, blood, PMID 12857726; enzymatic study, PMID 9600099
- SRC physically interacts with Ptpn6 (physical interaction). gst pull down, PMID 9261115
- SRC physically interacts with RARA (physical interaction). pull down, PMID 20338915; pull down, PMID 17363140; two hybrid, PMID 12612084; pull down, PMID 10454579; two hybrid, PMID 17641689; pull down, PMID 15249124
- SRC physically interacts with STAT1 (physical interaction). coimmunoprecipitation, epithelial cell, lung cancer cell line, PMID 14978237
- SRC physically interacts with Stat3 (physical interaction). gst pull down, epithelial cell, ovary, PMID 12244095
- SRC physically interacts with THRB (physical interaction). pull down, PMID 14985366; pull down, PMID 10454579; pull down, PMID 15249124
- SRC physically interacts with TRAF1 (physical interaction). anti tag coimmunoprecipitation, kidney cell line, PMID 10635328
- SRC physically interacts with VDR (physical interaction). two hybrid, PMID 12893883; two hybrid, PMID 15919723; two hybrid, PMID 12796488; pull down, PMID 12796488; two hybrid, PMID 15604093; pull down, PMID 15249124; pull down, PMID 21917910
- STAT6 physically interacts with SRC (physical interaction). gst pull down, fibroblast, kidney, PMID 15695802
- TLR3 interacts with SRC (physical association). anti tag coimmunoprecipitation, PMID 16858407
- TNFRSF1A physically interacts with SRC (physical interaction). coimmunoprecipitation, epithelial cell, breast adenocarcinoma cell line, PMID 18606683; enzymatic study, PMID 9237663
- TRAF3 physically interacts with SRC (physical interaction). anti tag coimmunoprecipitation, kidney cell line, PMID 10635328
- TRAF6 physically interacts with SRC (physical interaction). coimmunoprecipitation, fibroblast, nasal polyp, PMID 11418661; anti tag coimmunoprecipitation, kidney cell line, PMID 10635328; pull down, PMID 22447928
- WBP11 physically interacts with SRC (physical interaction). gst pull down, B cell, B-lymphocyte cell line, PMID 11375989